# chi-miR-26a-5p

Organism: Capra hircus
Source: miRTarBase
Content: experimentally tested microRNA to target interactions; genes are those of the organism named

Repressed targets with strong evidence (1):
- SMAD1 (SMAD family member 1): Luciferase reporter assay; PMID 32708395
